Organism: Homo sapiens
Source: PanglaoDB, cell type

Members (44):
1. ASB5, BARX2, BDKRB1, BMI1, CALCR, CAV1, CDCP1, CDH1, CDH15, CXCL1, CXCR4, DMD, ERBB2, FOXK1, GAL, HEYL, HMOX1, HOXC10, IRF2, ISL1, ITGA7, MESP1, MET, MSTN, MYF5, MYOD1, NCAM1, NFATC2, NOTCH3, PAX3, PAX7, PEG3, Q80TS5, RUNX1, SCRIB, SIX1, SOX8, SPRY1, SRXN1, TCF21, TNFRSF12A, TRIM32, VAMP2, VCAM1

Category: Satellite cells